Reaction: H2O + YPSSKPLPPVPPVQPLPPVPKLETS <-> PVPKLETS + PVPPVQPLP + YPSSKPLP (SABIO-RK)

Paenibacillus alvei: Pro-Pro endopeptidase (EC 3.4.24.89), PAV_1c07830 (K4ZRC1). Source: Discovery of a new Pro-Pro endopeptidase, PPEP-2, provides mechanistic insights into the differences in substrate specificity within the PPEP family (PMID 29794027).
  - H2O + YPSSKPLPPVPPVQPLPPVPKLETS => PVPKLETS + PVPPVQPLP + YPSSKPLP; cofactor Zn2+; rate law Michaelis-Menten; recombinant; 37 °C; Km(YPSSKPLPPVPPVQPLPPVPKLETS) 7e-05 ± 1.4e-05 M, kcat/Km(YPSSKPLPPVPPVQPLPPVPKLETS) 1.143e+05 M^-1 s^-1, concentration(YPSSKPLPPVPPVQPLPPVPKLETS) 0 to 0.0008 M, concentration(unknown compound) 0.001 mg/ml, kcat 8 ± 0.5 s^-1
  - YPSSKPLPPVPPVQPLPPVPKLETS + H2O => PVPKLETS + PVPPVQPLP + YPSSKPLP; cofactor Zn2+